Malonyl-CoA biosynthesis in Geobacter sulfurreducens (strain ATCC 51573 / DSM 12127 / PCA)

Class: Lipid metabolism

Sub-pathway: malonyl-CoA from acetyl-CoA
Step 1 of 1: Acetyl-coenzyme A carboxylase carboxyl transferase subunit alpha, gene accA (GSU1402), UniProt Q74DB5, EC 2.1.3.15
  N(6)-carboxybiotinyl-L-lysyl-[protein] + acetyl-CoA = N(6)-biotinyl-L-lysyl-[protein] + malonyl-CoA [RHEA:54728]
  Location: Cytoplasm
  Evidence for the pathway: by sequence model
